massatide A biosynthetic gene cluster from Streptomyces S. leeuwenhoekii Streptomyces leeuwenhoekii DSM42122 (MIBiG BGC0002835)

Organism: Streptomyces S. leeuwenhoekii Streptomyces leeuwenhoekii DSM42122 (NCBI taxon 1437453)
Biosynthetic class: ribosomal, RiPP (RiPP type Lanthipeptide; peptidases sle_66180; precursor peptide sle_66130, core TTVPCTVASFATGYFSC; thioether crosslink between residues 30 and 34; thioether crosslink between residues 41 and 46)
Locus: LN831790.1, positions 7775129-7788598. Evidence linking the locus to the compound: Heterologous expression [doi:10.1101/2023.10.26.563470]
Annotation: completeness complete, quality questionable, entry pending.

Compounds
- massatide A: C79H111N17O17S2, 1633.7785 Da; class Macrocyclic; moieties AviMeCys; SMILES O=C([C@@H](C)NC([C@H](CC1=CC=CC=C1)NC([C@H](CC2=CC=C(O)C=C2)NC(CN3)=O)=O)=O)N/C=C\SC(C)C(NC([C@H](C)NC([C@H](CC4=CC=CC=C4)NC([C@@H](C)NC([C@H](C)NC([C@H](C(C)C)NC([C@@H](CC)NC([C@H](CS5)NC([C@H]6N(C([C@H](C(C)C)NC(/C(NC(C(C5C)N(C)C)=O)=C/C)=O)=O)CCC6)=O)=O)=O)=O)=O)=O)=O)=O)C3=O; bioactivity: anti-Gram-positive at 0.5 µg/mL

Genes, in cluster order
- sle_66070 (CQR66061.1; 310 aa, + strand): Uncharacterized ABC transporter ATP-binding protein YfiL. predicted role: transport
- sle_66080 (CQR66062.1; 255 aa, + strand): ABC Transporter Membrane Protein
- sle_66090 (CQR66063.1; 331 aa, + strand): Conserved Hypothetical Protein. predicted role: biosynthetic, additional
- sle_66100 (CQR66064.1; 363 aa, + strand): Carminomycin 4-O-methyltransferase. predicted role: biosynthetic, additional
- sle_66110 (CQR66065.1; 377 aa, + strand): Hypothetical_p
- sle_66120 (CQR66066.1; 330 aa, + strand): Conserved Hypothetical Protein. predicted role: biosynthetic, additional; domains HopA1
- sle_66130 (CQR66067.1; 46 aa, + strand): precursor
- sle_66140 (CQR66068.1; 611 aa, + strand): Uncharacterized ABC transporter ATP-binding protein SCO0742. predicted role: transport
- sle_66150 (CQR66069.1; 327 aa, + strand): 5,10-methylenetetrahydromethanopterin reductase. predicted role: biosynthetic, additional
- sle_66160 (CQR66070.1; 211 aa, + strand): Cypemycin decarboxylase. predicted role: biosynthetic, additional; domains Flavoprotein
- sle_66170 (CQR66071.1; 298 aa, + strand): Hypothetical Protein sle_66170
- sle_66180 (CQR66072.1; 841 aa, + strand): protease. predicted role: biosynthetic, additional; domains Peptidase_M16

References: doi:10.1101/2023.10.26.563470